Onvapegleukin alfa (USAN/INN)
KEGG drug D13048

Properties
- Formula: C761H1227N184O226S9(C2H4O)m(C2H4O)4n
- Type: Peptide
- Sequence: APTSSSTKKT QLQLEHLLLD LQMILNGINN YKNPKLTCML TFKFYMPKKA TELKHLQCLE EELKPLEEVL NLAQSKNFHL RPRDLISNIN VIVLELKGSE TTFMCEYADE TATIVEFLNR WITFSQSIIS TLT (Disulfide bridge: 58-105)

Efficacy
- Antineoplastic, Biological response modifier

Targets
- IL2RA (CD25)

Pathways of the targets
- Cytokine-cytokine receptor interaction (hsa04060)
- JAK-STAT signaling pathway (hsa04630)

Classification
- Target-based classification of drugs > Signaling molecules and receptors > Cytokine receptors > Interleukin receptors > IL2RA (CD25)

Comment
- Interleukin 2 analog

Cross-references
- CAS: 2764760-02-1
- PubChem: 505917321
